Relations of Homo sapiens PHC3 in Comparative Toxicogenomics Database, through Pathway Commons
Pathway Commons computed the links between genes from records about chemicals. Many just mean that two genes share a chemical or a treatment in the cited papers.

PHC3 has its expression controlled by PIK3CA [PMID 20453058].
PHC3 has its state changed by AQP7 [PMID 11972053, 32406909]; AQP9 [PMID 11972053, 19341753, 32406909]; AS3MT [PMID 28537708, 32406909]; CTSL [PMID 23968587, 32406909]; GSTO1 [PMID 16930657, 32406909]; OGA; PNP [PMID 12928150, 19248796, 32406909]; SLCO1B1 [PMID 16479312, 32406909].
PHC3 is affected by 17beta-estradiol [PMID 23019147]; 4,4'-sulfonyldiphenol [PMID 30616060]; Aflatoxin B2 alpha [PMID 30157460]; CH-223191 [PMID 29704546]; FR900359 [PMID 37730182]; N(alpha)-methyl-L-tryptophan [PMID 31054353]; Zinc deficiency [PMID 18356318]; aflatoxin B1 [PMID 30157460]; arsenite(3-) [PMID 32406909]; benzo[a]pyrene diol epoxide I [PMID 19150397]; benzo[e]pyrene [PMID 30157460]; bortezomib [PMID 20977926]; butanal [PMID 26079696]; cadmium atom [PMID 35301059]; caffeine [PMID 35688186]; cobalt dichloride [PMID 19320972]; copper(II) oxide [PMID 22077320]; copper(II) sulfate [PMID 19549813]; coumarin [PMID 35688186]; crocidolite asbestos [PMID 18687144]; cyclosporin A [PMID 22147139, 25562108]; cylindrospermopsin [PMID 24921660]; dicrotophos [PMID 28302478]; disodium selenite [PMID 18175754]; doxorubicin [PMID 29803840].
PHC3 is affected by enzyme inhibitor [PMID 23301498]; ethyl methanesulfonate [PMID 23649840]; leflunomide [PMID 28988120]; methapyrilene [PMID 30157460]; methyl methanesulfonate [PMID 23649840]; nickel atom [PMID 24768652, 25583101]; paracetamol [PMID 22230336]; perfluorooctane-1-sulfonic acid [PMID 27153767]; temozolomide [PMID 31758290]; torcetrapib [PMID 23228038]; valproic acid [PMID 23179753, 25979313, 28001369, 29154799, 29427782].
PHC3 is in a complex with G3BP1.